CYB5R3 (Homo sapiens): relations recorded in Recon X
Pathway Commons derived these pairs by rule from the database's reactions. Any PMIDs belong to those reactions, and may not test the pair.

CYB5R3 catalyses a step that follows the step catalysed by FASN [PMID 1904693, 4424190, 6432599, 7515853, 7690540, 7718542 and 24 more]; NOS3 [PMID 7515853, 7545544, 7558036, 11125020]; OXSM [PMID 1904693, 4424190, 6432599, 7515853, 7690540, 7718542 and 24 more]; SLC25A15 [PMID 7515853, 11125020, 14598172]; SLC25A2 [PMID 7515853, 11125020, 14598172]; SLC7A5 [PMID 7515853, 11125020, 14770309, 14770310]; SLC7A6 [PMID 7515853, 11125020, 14770309, 14770310]; SUOX [PMID 7515853, 11125020].
CYB5R3 catalyses a step that precedes the step catalysed by FASN [PMID 1904693, 4424190, 6432599, 7515853, 7690540, 7718542 and 24 more]; OXSM [PMID 1904693, 4424190, 6432599, 7515853, 7690540, 7718542 and 24 more]; SLC25A15 [PMID 7515853, 11125020, 14598172]; SLC25A2 [PMID 7515853, 11125020, 14598172]; SLC7A5 [PMID 7515853, 11125020, 14770309, 14770310]; SLC7A6 [PMID 7515853, 9878049, 10903140, 11125020, 14770309, 14770310 and 4 more]; SUOX [PMID 7515853, 11125020].
CYB5R3 controls consumption of L-citrulline [PMID 7515853, 11125020]; N(5)-[(Z)-amino(hydroxyimino)methyl]ornithine [PMID 7515853, 11125020]; nitric oxide [PMID 7515853, 11125020].
CYB5R3 controls production of L-citrulline [PMID 7515853, 11125020]; N(5)-[(Z)-amino(hydroxyimino)methyl]ornithine [PMID 7515853, 11125020]; nitric oxide [PMID 7515853, 11125020].